IRS4 (insulin receptor substrate 4)
Signalling relations curated in SPIKE. Organism: Homo sapiens.

Interacts with: MTNR1A (Y2H) [PMID 17145710]; MTNR1B (Y2H) [PMID 17145710]; TNFRSF1B (Y2H) [PMID 14743216, 17145710]; ERBB2 [PMID 16273093]; ALK (Y2H) [PMID 17145710]; MAP3K1 (Y2H) [PMID 14743216, 17145710]; RELA (Y2H) [PMID 14743216, 17145710]; EGFR [PMID 16273093]; CRK (IP) [PMID 16713569]